carbofuran degradation II (MetaCyc pathway; reactions matched in BKMS-react)

- N-methylcarbamate hydrolase (EC 3.5.1.137): carbofuran + H2O + H+ = carbofuran phenol + methylamine + CO2
   note: natural substrates
   ids: MetaCyc RXN-22229; BRENDA BS460863
- no enzyme assigned: 4-hydroxycarbofuran phenol + oxidized electron carrier = 2,2-dimethyl-3H-1-benzofuran-4,7-dione + reduced two electron carrier
   note: natural substrates, generic
   ids: MetaCyc RXN-22230
- no enzyme assigned: carbofuran phenol + dioxygen + FADH2 = 4-hydroxycarbofuran phenol + H2O + FAD + H+
   note: natural substrates
   ids: MetaCyc RXN-22231
Gene names in square brackets are Swiss-Prot proteins with that EC number.